Transcription factor: KLF7 (KLF transcription factor 7)
Species: Homo sapiens
Database: CollecTRI
Content: signed transcription factor to target gene interactions collected from curated and text-mined resources

Activated targets (2):
- CDKN1A (cyclin dependent kinase inhibitor 1A): ExTRI, SIGNOR; PMID 14729953
- FABP7 (fatty acid binding protein 7): GEREDB; PMID 20580711

Repressed targets (2):
- INS (insulin): GEREDB; PMID 16339272
- HK2 (hexokinase 2): GEREDB; PMID 16339272

Targets with no sign in the literature, counted as activated by default (7):
- CDKN1B (cyclin dependent kinase inhibitor 1B): ExTRI; PMID 15964824
- SLC13A4 (solute carrier family 13 member 4): ExTRI, NTNU curated, TRRUST; PMID 23485456
- NTRK2 (neurotrophic receptor tyrosine kinase 2): ExTRI; PMID 17553693
- FBXO38 (F-box protein 38): ExTRI; PMID 24207122
- NGF (nerve growth factor): ExTRI; PMID 20580711
- KLF7 (KLF transcription factor 7): ExTRI; PMID 24207122
- NTRK1 (neurotrophic receptor tyrosine kinase 1): ExTRI, GEREDB; PMID 15937222, 17011544, 20580711
